Reaction: alpha-D-xylulofuranose = D-xylose
Mass and charge balanced.
Compounds:
- alpha-D-xylulofuranose (MNXM1371293; chebi:188998), C5H10O5, charge 0, SMILES OC[C@]1(O)OC[C@@H](O)[C@@H]1O
- D-xylose (MNXM169454; chebi:53455), C5H10O5, charge 0, SMILES OC1OC[C@@H](O)[C@H](O)[C@H]1O

The same reaction in each source database:
- KEGG: D-Xylose <=> D-Xylulose
- ModelSEED: Xylose = D-Lyxulose

Names: D-xylose aldose-ketose-isomerase; D-Xylose ketol-isomerase; R01432; Xylose isomerase; xylose isomerase; rxn1615_r; rxn1615_v
EC numbers: 5.3.1.5 (xylose isomerase)
Source identifiers: KEGG R01432, ModelSEED rxn01044, ModelSEED rxn31896, ModelSEED rxn31899
MetaNetX MNXR197323
